Organism: Homo sapiens

Regulation collected from pathway and interaction resources:
- MAPK8 (Mitogen-activated protein kinase 8) inhibits [this gene product] [SIGNOR, dbPTM; PMID 15850461, 19369195, 19690332]
- MAPKAPK2 (MAP kinase-activated protein kinase 2) inhibits [this gene product] [HPRD, PhosphoSite, REACH, RLIMS-P, SIGNOR, Sparser, dbPTM, iPTMnet; PMID 15850461, 19367720, 19690332]
- MAPKAPK3 (MAP kinase-activated protein kinase 3) inhibits [this gene product] [REACH, RLIMS-P, SIGNOR, Sparser, dbPTM; PMID 15850461, 19367720, 19690332]
- MAPK12 (Mitogen-activated protein kinase 12) inhibits [this gene product] [SIGNOR, dbPTM; PMID 15850461, 19690332]
- MAPK13 (Mitogen-activated protein kinase 13) inhibits [this gene product] [SIGNOR, dbPTM; PMID 15850461, 19690332]
- CREB1 (Cyclic AMP-responsive element-binding protein 1) activates [this gene product] [SPIKE; PMID 20864035]
- AR (Androgen receptor) regulates transcription of [this gene product] [HTRIdb; PMID 20610535]
- E2F4 (Transcription factor E2F4) regulates transcription of [this gene product] [HTRIdb; PMID 17531812]
- FOXP3 (Forkhead box protein P3) regulates transcription of [this gene product] [HTRIdb; PMID 20554955]
- Phosphorylation at Ser68 by MAPK8 [SIGNOR, dbPTM; PMID 15850461]; MAPK13 [SIGNOR; PMID 15850461]
- Phosphorylation at Ser83 by MAPK8 [SIGNOR, dbPTM; PMID 15850461]
- Phosphorylation at Ser108 by MAPK13 [SIGNOR, dbPTM; PMID 15850461, 19690332]; MAPK12 [SIGNOR, dbPTM; PMID 15850461, 19690332]
- Phosphorylation at Ser179 by MAPKAPK3 [HPRD, PhosphoSite, REACH, RLIMS-P, SIGNOR, Sparser, dbPTM; PMID 15850461, 19367720, 19690332]; MAPKAPK2 [HPRD, PhosphoSite, REACH, RLIMS-P, SIGNOR, Sparser, dbPTM; PMID 15850461, 19367720, 19690332]
- Phosphorylation at Ser216 by MAPK8 [SIGNOR, dbPTM; PMID 15850461, 19369195, 19690332]
- Phosphorylation at Ser244 by MAPKAPK3 [SIGNOR, Sparser; PMID 15850461]; MAPKAPK2 [PhosphoSite, REACH, SIGNOR, Sparser; PMID 15850461]

Intercellular roles and location: intracellular

Target: RCSD1
Identifier: Q6JBY9
Protein name: CapZ-interacting protein